References for The Vascular Endothelial Growth Factor (VEGF) Family (TC 8.A.245)
============================================================

Capilla-López, J., R.G. Hernández, G. Carrero-Rojas, P.M. Calvo, F.J. Alvarez, R.R. de la Cruz, and A.M. Pastor. (2024). VEGF, but Not BDNF, Prevents the Downregulation of KCC2 Induced by Axotomy in Extraocular Motoneurons. Int J Mol Sci 25:.
Katsman, M., A. Azriel, G. Horev, Y. Reizel, and B.Z. Levi. (2022). N-VEGF, the Autoregulatory Arm of VEGF-A. Cells 11:.
Lee, J.W., J. Hur, Y.W. Kwon, C.W. Chae, J.I. Choi, I. Hwang, J.Y. Yun, J.A. Kang, Y.E. Choi, Y.H. Kim, S.E. Lee, C. Lee, D.H. Jo, H. Seok, B.S. Cho, S.H. Baek, and H.S. Kim. (2021). KAI1(CD82) is a key molecule to control angiogenesis and switch angiogenic milieu to quiescent state. J Hematol Oncol 14: 148.
Leppänen, V.M., M. Jeltsch, A. Anisimov, D. Tvorogov, K. Aho, N. Kalkkinen, P. Toivanen, S. Ylä-Herttuala, K. Ballmer-Hofer, and K. Alitalo. (2011). Structural determinants of vascular endothelial growth factor-D receptor binding and specificity. Blood 117: 1507-1515.